Protective effect of hydrogen sulfide on oxidative stress-induced neurodegenerative diseases
Protective effect of hydrogen sulfide on oxidative stress-induced neurodegenerative diseases. Rubaiya Tabassum, et al. Neural Regen Res. 2020 Feb;15(2):232-241. PMC6905340, F1

Oxidative stress-induced dysfunctional pathways in diabetic peripheral neuropathy.The figure illustrates about the mechanism of cells of diabetic peripheral neuropathy through different signaling pathways, which lead to different abnormalities under oxidative stress condition. Hyperglycemia initiates dysfunction by producing metabolite glyoxal by which polyol pathway inhibits cytosolic nicotinamide adenine dinucleotide phosphate hydrogen (NADPH) as well as glutathione (GSH). In the presence of excessive amount of glucose, advanced glycation end products (AGEs) bind with receptor for advanced glycation end products (RAGE) and impairs the activity of functional protein and causes auto-oxidation in diabetic peripheral neuropathy. As a consequence, insulin signaling is downregulated, whereas reactive oxygen species (ROS) acts as a second messenger. At the same time, due to maillard reaction, particularly albumin protein is depleted and tumor necrosis factor (TNFα) and protein kinase C alpha (PKCα) show less activity. PKC activation increases the hyperglycemic level and accelerates dysfunction in transcriptional factor, through nuclear factor kappa B (NF-κB) impairment. On the other hand, hyperglycemia-induced oxidative stress causes necrosis and abnormal gene expression through PARP pathway. GSSH: Oxidized glutathione; TCA: tricarboxylic acid cycle; TGF: transforming growth factor.
